Guanylate cyclase soluble subunit beta-1 (gene GUCY1B1, UniProt P16068, BMDBP00029)

Organism: Bos taurus
Type: enzyme
EC: 4.6.1.2
General function: Signal transduction mechanisms
Specific function: Mediates responses to nitric oxide (NO) by catalyzing the biosynthesis of the signaling molecule cGMP.

Reactions:
Guanosine triphosphate => Guanosine 2',3'-cyclic phosphate + Pyrophosphate
Guanosine triphosphate => Cyclic GMP

Associated metabolites:
Pyrophosphate; Iron; Cyclic GMP; Heme